MNXR196593: (KDO)3-lipid IVA (2->4) 3-deoxy-D-manno-octulosonic acid transferase

Reaction: CMP (MNXM1103302) + H(+) (MNXM1) + alpha-Kdo-(2->4)-alpha-Kdo-(2->4)-alpha-Kdo-(2->6)-lipid IVA (MNXM3761) = alpha-Kdo-(2->4)-alpha-Kdo-(2->6)-lipid IVA (E. coli) (MNXM1104740) + CMP-3-deoxy-beta-D-manno-octulosonate (MNXM1364525)
Mass and charge balanced.
Compounds:
- CMP (MNXM1103302; chebi:60377), C9H12N3O8P, charge -2, SMILES NC1=NC(=O)N([C@@H]2O[C@H](COP(=O)([O-])[O-])[C@@H](O)[C@H]2O)C=C1
- H(+) (MNXM1; mnx:PROTON), H, charge 1, SMILES [H+]
- alpha-Kdo-(2->4)-alpha-Kdo-(2->4)-alpha-Kdo-(2->6)-lipid IVA (MNXM3761; chebi:60367), C92H159N2O44P2, charge -7, SMILES CCCCCCCCCCC[C@@H](O)CC(=O)N[C@H]1[C@H](OC[C@H]2O[C@H](OP(=O)([O-])[O-])[C@H](NC(=O)C[C@H](O)CCCCCCCCCCC)[C@@H](OC(=O)C[C@H](O)CCCCCCCCCCC)[C@@H]2O)O[C@H](CO[C@]2(C(=O)[O-])C[C@@H](O[C@]3(C(=O)[O-])C[C@@H](O[C@]4(C(=O)[O-])C[C@@H](O)[C@@H](O)[C@@H]([C@H](O)CO)O4)[C@@H](O)[C@@H]([C@H](O)CO)O3)[C@@H](O)[C@@H]([C@H](O)CO)O2)[C@@H](OP(=O)([O-])[O-])[C@@H]1OC(=O)C[C@H](O)CCCCCCCCCCC
- alpha-Kdo-(2->4)-alpha-Kdo-(2->6)-lipid IVA (E. coli) (MNXM1104740; chebi:60365), C84H148N2O37P2, charge -6, SMILES CCCCCCCCCCC[C@@H](O)CC(=O)N[C@H]1[C@H](OC[C@H]2O[C@H](OP(=O)([O-])[O-])[C@H](NC(=O)C[C@H](O)CCCCCCCCCCC)[C@@H](OC(=O)C[C@H](O)CCCCCCCCCCC)[C@@H]2O)O[C@H](CO[C@]2(C(=O)[O-])C[C@@H](O[C@]3(C(=O)[O-])C[C@@H](O)[C@@H](O)[C@@H]([C@H](O)CO)O3)[C@@H](O)[C@@H]([C@H](O)CO)O2)[C@@H](OP(=O)([O-])[O-])[C@@H]1OC(=O)C[C@H](O)CCCCCCCCCCC
- CMP-3-deoxy-beta-D-manno-octulosonate (MNXM1364525; chebi:85987), C17H24N3O15P, charge -2, SMILES NC1=NC(=O)N([C@@H]2O[C@H](COP(=O)([O-])O[C@@]3(C(=O)[O-])C[C@@H](O)[C@@H](O)[C@@H]([C@H](O)CO)O3)[C@@H](O)[C@H]2O)C=C1
EC numbers: 2.4.99.15 ((Kdo)3-lipid IVA (2-4) 3-deoxy-D-manno-octulosonic acid transferase)

The same reaction in each source database:
- Rhea 46484: alpha-Kdo-(2->4)-alpha-Kdo-(2->6)-lipid IVA (E. coli) + CMP-3-deoxy-beta-D-manno-octulosonate = alpha-Kdo-(2->4)-alpha-Kdo-(2->4)-alpha-Kdo-(2->6)-lipid IVA + CMP + H(+)
- ModelSEED rxn21638 ((KDO)3-lipid IVA (2->4) 3-deoxy-D-manno-octulosonic acid transferase; RXN-11326.c): CMP-KDO + kdo2-lipid iva = CMP + H+ + alpha-Kdo-(2->4)-alpha-Kdo-(2->4)-alpha-Kdo-(2->6)-lipid IVA
